# 5-methylthiopentanaldoxime,[reduced NADPH---hemoprotein reductase]:oxygen oxidoreductase (N-hydroxylating)
KEGG reaction R13788

Equation:
5-Methylthiopentanaldoxime + [Reduced NADPH---hemoprotein reductase] + Glutathione + Oxygen <=> (E)-1-(Glutathione-S-yl)-omega-(methylthio)pentylhydroximate + [Oxidized NADPH---hemoprotein reductase] + 2 H2O
